Schematic drawing illustrating the action mechanisms underlying the effects of SF on ameliorating the cognitive impairments induced by STZ in rats
Sulforaphene Ameliorates Neuroinflammation and Hyperphosphorylated Tau Protein via Regulating the PI3K/Akt/GSK-3β Pathway in Experimental Models of Alzheimer's Disease. Wen Yang, et al. Oxid Med Cell Longev. 2020;2020:4754195. PMC7502131, F13

The schematic drawing illustrating the action mechanisms underlying the effects of SF on ameliorating the cognitive impairments induced by STZ in rats. Our findings revealed that SF was able to suppress the activation of microglia and astrocytes to reduce the release of proinflammatory cytokines such as IL-6 and TNF-α, while promoting the production of the anti-inflammatory mediator such as IL-10. SF also inhibited tau protein phosphorylation by modulating the PI3K/Akt/GSK-3β pathway. Moreover, SF ameliorated neuroinflammation stimulated by LPS in BV-2 cells through inhibiting the NF-κB p65 translocation to the nucleus and regulating the PI3K/Akt/GSK-3β pathway. All these molecular actions of SF collectively contribute to its therapeutic effects on the experimental models of AD.
